# PTPRK
Organism: Homo sapiens
Modification: dephosphorylation
Protein name: Receptor-type tyrosine-protein phosphatase kappa

Substrates and sites (the sources may list a subunit or partner of the modifying enzyme):
1. EGFR: Tyr1092 [DEPOD, SIGNOR; PMID 16263724]; Tyr1197 [DEPOD, SIGNOR; PMID 16263724]
2. STAT3: Tyr705 [SIGNOR; PMID 25612622]